A lipid-related gene of Mus musculus (LIPID MAPS Proteome Database).

GO function: histone methyltransferase activity (IDA); histone methyltransferase activity (H4-R3 specific) (IBA); protein-arginine N-methyltransferase activity (IDA); protein-arginine omega-N asymmetric methyltransferase activity (IBA); protein methyltransferase activity (IMP)
GO process: histone H4-R3 methylation (IBA); in utero embryonic development (IMP); peptidyl-arginine methylation, to asymmetrical-dimethyl arginine (IBA); regulation of transcription, DNA-templated (IBA)
GO component: cytosol (IBA)
Domains: Methyltransferase domain; Protein arginine N-methyltransferase; S-adenosyl-L-methionine-dependent methyltransferase

Name of this entry: Prmt1, protein arginine N-methyltransferase 1 (Mus musculus).